Reaction: 3-hydroxyphloretin acylhydrolase (phloroglucinol-forming)
KEGG reaction R13082

[Equation]
3-Hydroxyphloretin + H2O <=> 3,4-Dihydroxyphenylpropanoate + Phloroglucinol

[Compounds]
- H2O (C00001, H2O)
- Phloroglucinol (C02183, C6H6O3)
- 3,4-Dihydroxyphenylpropanoate (C10447, C9H10O4)
- 3-Hydroxyphloretin (C22567, C15H14O6)

[Substrate-product pairs]
- 3,4-Dihydroxyphenylpropanoate / 3-Hydroxyphloretin (RC00800)
- Phloroglucinol / 3-Hydroxyphloretin (RC00801)

[Pathways]
- Degradation of flavonoids (map00946)
- Metabolic pathways (map01100)

[Modules]
- Flavone degradation, luteolin/apigenin => DHCA/phloretate (M00967)

[Enzymes]
- phloretin hydrolase (EC 3.7.1.4)

[Orthologs]
- phloretin hydrolase (phy, K22906)

[References]
- Schoefer L et al. Anaerobic degradation of flavonoids by Clostridium orbiscindens. Appl Environ Microbiol 69:5849-54 (2003) PMID:14532034
- Yang G et al. Discovery of an ene-reductase for initiating flavone and flavonol catabolism in gut bacteria. Nat Commun 12:790 (2021) PMID:33542233
